Reaction: acetyl-CoA + 8 malonyl-CoA + 15 NADPH = 8 CO2 + 15 NADP(+) + octadecenoate + 9 CoA + 7 H2O
Not balanced or not checked.

The same reaction in each source database:
- ModelSEED: 15 NADPH + Acetyl-CoA + 22 H+ + 8 Malonyl-CoA = 7 H2O + 15 NADP + 9 CoA + 8 CO2 + octadecenoate

Names: b-ketoacyl synthetase (n-C18:1); KAS17

Source identifiers: ModelSEED rxn10030
MetaNetX MNXR136153
